MNXR199484: reaction in the MetaNetX namespace

Reaction: a [tRNA-uridine 2-sulfurtransferase]-L-cysteine (MNXM1562995) + a [TusE sulfur carrier protein]-S-sulfanylcysteine (MNXM22287) = a [tRNA-uridine 2-sulfurtransferase]-S-sulfanyl-L-cysteine (MNXM1562996) + a [TusE sulfur carrier protein]-L-cysteine (MNXM22286)
Mass and charge balanced.
Compounds:
- a [tRNA-uridine 2-sulfurtransferase]-L-cysteine (MNXM1562995; metacycM:MnmA-Cysteine), C3H5NOS*2, charge 0, SMILES [*]N[C@@H](CS)C([*])=O
- a [TusE sulfur carrier protein]-S-sulfanylcysteine (MNXM22287; metacycM:TusE-S-sulfanylcysteine), C3H5NOS2*2, charge 0, SMILES [*]N[C@@H](CSS)C([*])=O
- a [tRNA-uridine 2-sulfurtransferase]-S-sulfanyl-L-cysteine (MNXM1562996; metacycM:MnmA-Sulfanyl-Cysteine), C3H5NOS2*2, charge 0, SMILES [*]N[C@@H](CSS)C([*])=O
- a [TusE sulfur carrier protein]-L-cysteine (MNXM22286; metacycM:TusE-L-cysteine), C3H5NOS*2, charge 0, SMILES [*]N[C@@H](CS)C([*])=O
EC numbers: 2.8.1

The same reaction in each source database:
- MetaCyc RXN-22699: a [TusE sulfur carrier protein]-S-sulfanylcysteine + a [tRNA-uridine 2-sulfurtransferase]-L-cysteine => a [tRNA-uridine 2-sulfurtransferase]-S-sulfanyl-L-cysteine + a [TusE sulfur carrier protein]-L-cysteine
